Organism: Homo sapiens

Regulation collected from pathway and interaction resources:
1. Binding partners, no direction known: WDFY3 [IntAct, Lit-BM-17; PMID 24668264]

Intercellular roles and location: intracellular
SIGNOR pathways: Autophagy; GABAergic synapse 

Target: GABARAP
Identifier: Q6IAW1